Organism: Mus musculus
Source: PhosphoSitePlus kinase-substrate dataset
Notation: residue and position, then seven residues on each side, with modifiable residues in lower case

Substrates (15):
- Bmal1 (basic helix-loop-helix ARNT like 1): S42 CNRKRKGsATDYQLD (in vivo, human kinase)
- Cct2 (chaperonin containing TCP1 subunit 2): S260 GsRVRVDsTAKVAEI in Cpn60_TCP1 (in vivo and in vitro)
- Cdkn2a (cyclin dependent kinase inhibitor 2A): S71 GDDDGQRsRSSSSAQ (in vivo and in vitro)
- Crem (cAMP responsive element modulator): S133 EILSRRPsYRKILNE in pKID (in vivo and in vitro)
- Dnajc2 (DnaJ heat shock protein family (Hsp40) member C2): S47 KRRNRNAstsFQELE (in vivo); S47 KRRNRNAstsFQELE (in vitro, human kinase)
- Eif4b (eukaryotic translation initiation factor 4B): S422 RERsRtGsEssQtGA (in vivo, human kinase)
- Esr1 (estrogen receptor 1 (alpha)): S171 NGRERLSsSNEKGNM in Oest_recep (in vivo)
- Fmr1 (fragile X messenger ribonucleoprotein 1): S499 NSEAsNAsETESDHR in FXMRP1_C_core (in vivo and in vitro); S499 NSEAsNAsETESDHR in FXMRP1_C_core (in vivo, human kinase)
- Gria1 (glutamate receptor, ionotropic, AMPA1 (alpha 1)): T858 NEAIRtstLPRNsGA (in vitro); T858 NEAIRtstLPRNsGA (in vitro, human kinase)
- Gsk3b (glycogen synthase kinase 3 beta): S9 SGRPRttsFAEsCKP (in vitro); S9 SGRPRttsFAEsCKP (in vitro, human kinase)
- Irs1 (insulin receptor substrate 1): S1097 GCRRRHssEtFSAPt (in vivo, human kinase)
- Mdm2 (MDM2 proto-oncogene): S163 SSRRRsIsEtEENTD (in vivo); S163 SSRRRsIsEtEENTD (in vitro, human kinase)
- Ppargc1a (peroxisome proliferative activated receptor, gamma, coactivator 1 alpha): S568 PQRMRSRsRsFsRHR (in vivo and in vitro, human kinase); S572 RSRsRsFsRHRSCSR (in vivo and in vitro, human kinase)
- Rps6 (ribosomal protein S6): S235 IAKRRRLssLRAsts (in vivo and in vitro); S236 AKRRRLssLRAstsK (in vivo and in vitro)
- Stk11 (serine/threonine kinase 11): S431 sNKIRRLsACKQQ__ (in vitro)

Kinase: Rps6kb1 (ribosomal protein S6 kinase B1)
